Type: protein
Organism: Homo sapiens

Curated causal relations that act on it:
IL21 (Interleukin-21) increases the expression of [this protein] by transcriptional regulation (indirect).
  Evidence (PMID 22486304; Homo sapiens, T-lymphocyte, lymphoma cell): Interleukin-21 inhibits humoral response to an hiv dna vaccine by enhancing bcl-6 andpax-5expression.

ERK1/2 (protein family: MAPK3, MAPK1) down-regulates the activity of [this protein] by phosphorylation at Ser189; Ser283 (SGILGITsPSADTNK;DMKANLAsPTPADIG).
  Evidence (PMID 22593617; Homo sapiens, RAMOS (RA.1) cell): In this study, we demonstrated that [this protein] was phosphorylated by ERK1/2 in vitro and in vivo at serines 189 and 283. This phosphorylation attenuated the transcriptional repression of BLIMP1 by [this protein].

MAPK1 (Mitogen-activated protein kinase 1) down-regulates the activity of [this protein] by phosphorylation at Ser189; Ser283 (SGILGITsPSADTNK;DMKANLAsPTPADIG).
  Evidence (PMID 22593617; Homo sapiens, RAMOS (RA.1) cell): In this study, we demonstrated that [this protein] was phosphorylated by ERK1/2 in vitro and in vivo at serines 189 and 283. This phosphorylation attenuated the transcriptional repression of BLIMP1 by [this protein].

MAPK3 (Mitogen-activated protein kinase 3) down-regulates the activity of [this protein] by phosphorylation at Ser189; Ser283 (SGILGITsPSADTNK;DMKANLAsPTPADIG).
  Evidence (PMID 22593617; Homo sapiens, RAMOS (RA.1) cell): In this study, we demonstrated that [this protein] was phosphorylated by ERK1/2 in vitro and in vivo at serines 189 and 283. This phosphorylation attenuated the transcriptional repression of BLIMP1 by [this protein].

SYK (Tyrosine-protein kinase SYK) down-regulates the activity of [this protein] by phosphorylation.
  Evidence (PMID 27181361; Homo sapiens, RAMOS (RA.1) cell): [this protein] tyrosine phosphorylation by SYK co-operatively functions with its serine phosphorylation to cancel the [this protein]-dependent repression of BLIMP1: A mechanism for antigen-triggered plasma cell differentiation.

PRDM1 (PR domain zinc finger protein 1) down-regulates the quantity of [this protein] by transcriptional regulation.
  Evidence (PMID 12052884; Mus musculus): Blimp-1 binds a site on the Pax-5 promoter in vitro and in vivo and represses the Pax-5 promoter in a binding-site-dependent manner.

PRDM1 (PR domain zinc finger protein 1) represses the expression of [this protein] by transcriptional regulation (indirect).
  Evidence (PMID 12052884; Homo sapiens): Blimp-1-dependent repression of pax-5 is required for differentiation of b cells to immunoglobulin m-secreting plasma cells

Regulated entity: PAX5
Identifier: Q02548
Protein name: Paired box protein Pax-5